BioModels MODEL1006230033: Nelson1995_HIV1therapy_DIVadministraion_ModelB

Publication: PMID 7881191

This a model from the article:
Modeling defective interfering virus therapy for AIDS: conditions for DIV survival.
Nelson GW, Perelson AS. Math Biosci 1995 Feb;125(2):127-53 7881191 ,
Abstract:
The administration of a genetically engineered defective interfering virus (DIV) that interferes with HIV-1 replication has been proposed as a therapy for HIV-1 infection and AIDS. The proposed interfering virus, which is designed to superinfect HIV-1 infected cells, carries ribozymes that cleave conserved regions in HIV-1 RNA that code for the viral envelope protein. Thus DIV infection of HIV-1 infected cells should reduce or eliminate viral production by these cells. The success of this therapeutic strategy will depend both on the intercellular interaction of DIV and HIV-1, and on the overall dynamics of virus and T cells in the body. To study these dynamical issues, we have constructed a mathematical model of the interaction of HIV-1, DIV, and CD4+ cells in vivo. The results of both mathematical analysis and numerical simulation indicate that survival of the engineered DIV purely on a peripheral blood HIV-1 infection is unlikely. However, analytical results indicate that DIV might well survive on HIV-1 infected CD4+ cells in lymphoid organs such as lymph nodes and spleen, or on other HIV-1 infected cells in these organs.
This model was taken from the CellML repository and automatically converted to SBML.
The original model was: Nelson GW, Perelson AS. (1995) - version=1.0
The original CellML model was created by:
Ethan Choi
The University of Auckland


Rules and equations
- d(T)/dt = s_V - mu_T * T + r * T * (1 - (T + T_1) / T_max) - k_1 * V * T - k_1_ * V_ * T
- d(T_1)/dt = k_1 * V * T + k_1_ * V_ * T - mu_T * T_1 - k_2 * T_1
- d(T_2)/dt = k_2 * T_1 - k_1D * D * T_2 - mu_b * T_2
- d(T_D2)/dt = k_1D * D * T_2 - k_s * T_D2 - mu_bD * T_D2
- d(T_D1)/dt = k_s * T_D2 - mu_TD * T_D1
- d(D_ode)/dt = {D_0 / t_DIV if time < t_DIV; otherwise N_D_t * mu_bD * T_D2 + pi_D_t * T_D1 - mu_D * D_ode}
- d(V)/dt = N_t * mu_b * T_2 + N_2_t * mu_bD * T_D2 - k_1 * V * T - mu_V * V
- d(V_)/dt = N_t_ * mu_bD * T_D2 + pi_t_ * T_D1 - mu_V * V_ - k_1_ * T * V_
- s_V = s_0 * theta / (theta + V)
- D = {0 if time < t_DIV; otherwise D_ode}
- N_D_t = 0.2 * N_t
- pi_D_t = 0.5 * mu_b * N_t
- N_2_t = 0.1 * N_t
- N_t_ = 0.1 * N_t
- pi_t_ = 0.01 * mu_b * N_t
- N_t = N_0 * (1 + gamma * time^2 / (time^2 + t_c^2))
- T_tot = T + T_1 + T_2 + T_D2 + T_D1

Parameters
mu_T = 0.02; r = 0.03; T_max = 1500; s_0 = 10; theta = 1; T = 1000; k_2 = 0.017; T_1 = 0; k_1D = 2.4e-05; mu_b = 0.24; T_2 = 0; k_s = 0.48
mu_bD = 0.12; T_D2 = 0; mu_TD = 0.02; T_D1 = 0; mu_D = 0.76; t_DIV = 2557; D_ode = 0; D_0 = 0.1; k_1 = 2.4e-05; mu_V = 2.4; V = 0.001; k_1_ = 2.4e-07
V_ = 0; N_0 = 300; gamma = 25; t_c = 7305